Organism: Trichlorobacter lovleyi (strain ATCC BAA-1151 / DSM 17278 / SZ) (Geobacter lovleyi)

Sub-pathway: agmatine from L-arginine
Step 1 of 1: Biosynthetic arginine decarboxylase, gene speA (Glov_1675), UniProt B3EAF3, EC 4.1.1.19
  L-arginine + H(+) = agmatine + CO2 [RHEA:17641]
  Cofactors: Mg(2+), pyridoxal 5'-phosphate
  Evidence for the pathway: by sequence model

Pathway: agmatine biosynthesis (amine and polyamine biosynthesis) in Trichlorobacter lovleyi (strain ATCC BAA-1151 / DSM 17278 / SZ) (Geobacter lovleyi).
